A logical model


Species
- CellDensity_High: levels 0-1
- CellDensity_Low: levels 0-1
- Stiff_ECM: levels 0-1
- ECM: levels 0-1
- GF: levels 0-1
- GF_High: levels 0-1
- RTK: levels 0-1
- Shc: levels 0-1
- Grb2: levels 0-1
- SOS: levels 0-1
- Ras: levels 0-1
- RAF: levels 0-1
- MEK: levels 0-1
- ERK: levels 0-1
- mTORC2: levels 0-1
- PI3K: levels 0-1
- PIP3: levels 0-1
- PDK1: levels 0-1
- AKT_B: levels 0-1
- p110_H: levels 0-1
- PI3K_H: levels 0-1
- AKT_H: levels 0-1
- FoxO3: levels 0-1
- PLCgamma: levels 0-1
- IP3: levels 0-1
- Ca2p: levels 0-1
- Nedd4L: levels 0-1
- FoxO1: levels 0-1
- p21_mRNA: levels 0-1
- TSC2: levels 0-1
- PRAS40: levels 0-1
- DAG: levels 0-1
- Rheb: levels 0-1
- mTORC1: levels 0-1
- S6K: levels 0-1
- h_4EBP1: levels 0-1
- eIF4E: levels 0-1
- GSK3: levels 0-1
- Integrin: levels 0-1
- ILK: levels 0-1
- FAK: levels 0-1
- Src: levels 0-1
- Src_High: levels 0-1
- Nectin3: levels 0-1
- Necl5: levels 0-1
- SPRY2: levels 0-1
- J_Ecadherin: levels 0-1
- J_bcatenin: levels 0-1
- J_acatenin: levels 0-1
- FocalAdhesions: levels 0-1
- Stress_Fibers: levels 0-1
- YAP: levels 0-1
- TRIO: levels 0-1
- WT1: levels 0-1
- TAZ: levels 0-1
- Ecadherin_mRNA_H: levels 0-1
- ApicalBasal_Pol: levels 0-1
- Mst1_2: levels 0-1
- Lats1_2: levels 0-1
- AMOT: levels 0-1
- miR_29c: levels 0-1
- PTEN_c: levels 0-1
- Merlin: levels 0-1
- IQGAP1_LeadingE: levels 0-1
- Horizontal_Pol: levels 0-1
- Rac1: levels 0-1
- Rac1_H: levels 0-1
- PAK1: levels 0-1
- Migration: levels 0-1
- Fast_Migration: levels 0-1
- IKKa_b: levels 0-1
- NfkB: levels 0-1
- c_Myb: levels 0-1
- MCRIP1: levels 0-1
- N_bcatenin: levels 0-1
- TGFb_ext: levels 0-1
- Self_Loop: levels 0-1
- TGF_bRII: levels 0-1
- TGF_bRI: levels 0-1
- SMAD2_3_4: levels 0-1
- HMGA2: levels 0-1
- ILK_Rictor: levels 0-1
- p15: levels 0-1
- DUSP4: levels 0-1
- Runx1: levels 0-1
- SNAI1: levels 0-1
- LEF1: levels 0-1
- SNAI2: levels 0-1
- Twist: levels 0-1
- miR_34: levels 0-1
- miR_200_b: levels 0-1
- miR_200_c: levels 0-1
- ZEB1_H: levels 0-1
- ZEB1: levels 0-1
- ZEB2: levels 0-1
- HMGA1: levels 0-1
- N_bcatenin_H: levels 0-1
- bcatenin_Hif1a_complex: levels 0-1
- Ecadherin_mRNA: levels 0-1
- b_catenin_TCF4: levels 0-1
- TGFb_secr: levels 0-1
- Hypoxia: levels 0-1
- Hif1a_basal: levels 0-1
- Hif1a_High: levels 0-1
- ROS: levels 0-1
- pVHL: levels 0-1
- PHD1_2: levels 0-1
- miR_17_92: levels 0-1
- FIH: levels 0-1
- p21: levels 0-1
- pRB: levels 0-1
- p27Kip1: levels 0-1
- Myc: levels 0-1
- CyclinD1: levels 0-1
- E2F1: levels 0-1
- CyclinE: levels 0-1
- ORC: levels 0-1
- Cdc6: levels 0-1
- Cdt1: levels 0-1
- Pre_RC: levels 0-1
- geminin: levels 0-1
- CyclinA_mRNA: levels 0-1
- Emi1: levels 0-1
- FoxM1: levels 0-1
- Cdc25A: levels 0-1
- Wee1: levels 0-1
- Cdc25B: levels 0-1
- Plk1: levels 0-1
- CyclinA: levels 0-1
- Cdc25C: levels 0-1
- CyclinB: levels 0-1
- UbcH10: levels 0-1
- Cdk1: levels 0-1
- pAPC: levels 0-1
- Cdc20: levels 0-1
- Cdh1: levels 0-1
- Replication: levels 0-1
- ATR: levels 0-1
- CHK1: levels 0-1
- f4N_DNA: levels 0-1
- Mad2: levels 0-1
- U_Kinetochores: levels 0-1
- A_Kinetochores: levels 0-1
- Plk1_H: levels 0-1
- Ect2: levels 0-1
- Cytokinesis: levels 0-1
- Trail: levels 0-1
- DR4_5: levels 0-1
- Casp8: levels 0-1
- Casp2: levels 0-1
- MCL_1: levels 0-1
- BCLXL: levels 0-1
- BCL2: levels 0-1
- BAD: levels 0-1
- BIK: levels 0-1
- BIM: levels 0-1
- BID: levels 0-1
- BAK: levels 0-1
- BAX: levels 0-1
- Cyto_C: levels 0-1
- SMAC: levels 0-1
- IAPs: levels 0-1
- Casp9: levels 0-1
- Casp3: levels 0-1
- CAD: levels 0-1

Logical rules
- CellDensity_High: level 1 if CellDensity_High = 1; otherwise 0
   inputs: CellDensity_High (activates)
- CellDensity_Low: level 1 if CellDensity_High = 0 and CellDensity_Low = 1 or CellDensity_High = 1; otherwise 0
   inputs: CellDensity_High (activates), CellDensity_Low (activates)
- Stiff_ECM: level 1 if Stiff_ECM = 1; otherwise 0
   inputs: Stiff_ECM (activates)
- ECM: level 1 if Stiff_ECM = 0 and ECM = 1 or Stiff_ECM = 1; otherwise 0
   inputs: Stiff_ECM (activates), ECM (activates)
- GF: level 1 if GF = 0 and GF_High = 1 or GF = 1; otherwise 0
   inputs: GF (activates), GF_High (activates)
- GF_High: level 1 if GF_High = 1; otherwise 0
   inputs: GF_High (activates)
- RTK: level 1 if GF = 0 and GF_High = 1 and CAD = 0 or GF = 1 and CAD = 0; otherwise 0
   inputs: GF (activates), GF_High (activates), CAD (inhibits)
- Shc: level 1 if GF_High = 0 and FAK = 0 and Src = 1 and TGF_bRII = 1 and TGF_bRI = 1 or GF_High = 0 and FAK = 1 and TGF_bRII = 1 and TGF_bRI = 1 or GF_High = 1 and RTK = 0 and FAK = 0 and Src = 1 and TGF_bRII = 1 and TGF_bRI = 1 or GF_High = 1 and RTK = 0 and FAK = 1 and TGF_bRII = 1 and TGF_bRI = 1 or GF_High = 1 and RTK = 1 and FAK = 0 and Src = 1 or GF_High = 1 and RTK = 1 and FAK = 1; otherwise 0
   inputs: GF_High (activates), RTK (activates), FAK (activates), Src (activates), TGF_bRII (activates), TGF_bRI (activates)
- Grb2: level 1 if RTK = 0 and Shc = 1 and TGF_bRII = 1 and TGF_bRI = 1 or RTK = 1 and Shc = 1; otherwise 0
   inputs: RTK (activates), Shc (activates), TGF_bRII (activates), TGF_bRI (activates)
- SOS: level 1 if Grb2 = 1; otherwise 0
   inputs: Grb2 (activates)
- Ras: level 1 if Grb2 = 1 and SOS = 1 and Src = 1 and Merlin = 0 or Grb2 = 1 and SOS = 1 and Src = 1 and Merlin = 1 and IQGAP1_LeadingE = 0 and N_bcatenin_H = 1 or Grb2 = 1 and SOS = 1 and Src = 1 and Merlin = 1 and IQGAP1_LeadingE = 1; otherwise 0
   inputs: Grb2 (activates), SOS (activates), Src (activates), Merlin (inhibits), IQGAP1_LeadingE (activates), N_bcatenin_H (activates)
- RAF: level 1 if Ras = 1 and SPRY2 = 0 and Casp3 = 0; otherwise 0
   inputs: Ras (activates), SPRY2 (inhibits), Casp3 (inhibits)
- MEK: level 1 if RAF = 1; otherwise 0
   inputs: RAF (activates)
- ERK: level 1 if MEK = 1 and FocalAdhesions = 0 and DUSP4 = 0 and BIK = 0 or MEK = 1 and FocalAdhesions = 0 and DUSP4 = 1 and N_bcatenin_H = 1 and BIK = 0 or MEK = 1 and FocalAdhesions = 1 and BIK = 0; otherwise 0
   inputs: MEK (activates), FocalAdhesions (activates), DUSP4 (inhibits), N_bcatenin_H (activates), BIK (inhibits)
- mTORC2: level 1 if PIP3 = 0 and S6K = 0 or PIP3 = 1; otherwise 0
   inputs: PIP3 (activates), S6K (inhibits)
- PI3K: level 1 if RTK = 0 and Ras = 0 and TGF_bRII = 1 and TGF_bRI = 1 or RTK = 0 and Ras = 1 and FAK = 0 and Src = 0 and TGF_bRII = 1 and TGF_bRI = 1 or RTK = 0 and Ras = 1 and FAK = 0 and Src = 1 or RTK = 0 and Ras = 1 and FAK = 1 or RTK = 1 and FAK = 0 and Src = 0 and TGF_bRII = 1 and TGF_bRI = 1 or RTK = 1 and FAK = 0 and Src = 1 or RTK = 1 and FAK = 1; otherwise 0
   inputs: RTK (activates), Ras (activates), FAK (activates), Src (activates), TGF_bRII (activates), TGF_bRI (activates)
- PIP3: level 1 if PI3K = 0 and PI3K_H = 1 or PI3K = 1; otherwise 0
   inputs: PI3K (activates), PI3K_H (activates)
- PDK1: level 1 if PI3K = 1 and PIP3 = 1; otherwise 0
   inputs: PI3K (activates), PIP3 (activates)
- AKT_B: level 1 if mTORC2 = 0 and PIP3 = 1 and PDK1 = 1 and Casp3 = 0 or mTORC2 = 1 and PIP3 = 1 and Casp3 = 0; otherwise 0
   inputs: mTORC2 (activates), PIP3 (activates), PDK1 (activates), Casp3 (inhibits)
- p110_H: level 1 if p110_H = 0 and FoxO3 = 1 and Nedd4L = 0 and YAP = 1 or p110_H = 1 and FoxO3 = 0 and Nedd4L = 0 and YAP = 1 or p110_H = 1 and FoxO3 = 1 and YAP = 1; otherwise 0
   inputs: p110_H (activates), FoxO3 (activates), Nedd4L (inhibits), YAP (activates)
- PI3K_H: level 1 if RTK = 0 and Ras = 1 and PI3K = 1 and p110_H = 1 and PTEN_c = 0 and TGF_bRII = 1 and TGF_bRI = 1 or RTK = 1 and Ras = 1 and PI3K = 1 and p110_H = 1 and PTEN_c = 0; otherwise 0
   inputs: RTK (activates), Ras (activates), PI3K (activates), p110_H (activates), PTEN_c (inhibits), TGF_bRII (activates), TGF_bRI (activates)
- AKT_H: level 1 if Ras = 0 and mTORC2 = 0 and PI3K = 0 and PIP3 = 1 and PDK1 = 1 and AKT_B = 1 and p110_H = 1 and PI3K_H = 1 and PAK1 = 1 and ILK_Rictor = 1 or Ras = 0 and mTORC2 = 0 and PI3K = 1 and PIP3 = 1 and PDK1 = 1 and AKT_B = 1 and p110_H = 1 and PAK1 = 1 and ILK_Rictor = 1 or Ras = 0 and mTORC2 = 1 and PI3K = 0 and PIP3 = 1 and PDK1 = 1 and AKT_B = 1 and p110_H = 1 and PI3K_H = 1 and PAK1 = 1 or Ras = 0 and mTORC2 = 1 and PI3K = 1 and PIP3 = 1 and PDK1 = 1 and AKT_B = 1 and p110_H = 1 and PI3K_H = 0 and PAK1 = 1 and ILK_Rictor = 1 or Ras = 0 and mTORC2 = 1 and PI3K = 1 and PIP3 = 1 and PDK1 = 1 and AKT_B = 1 and p110_H = 1 and PI3K_H = 1 and PAK1 = 1 or Ras = 1 and mTORC2 = 0 and PI3K = 0 and PIP3 = 1 and PDK1 = 1 and AKT_B = 1 and p110_H = 1 and PI3K_H = 1 and ILK_Rictor = 1 or Ras = 1 and mTORC2 = 0 and PI3K = 1 and PIP3 = 1 and PDK1 = 1 and AKT_B = 1 and p110_H = 1 and ILK_Rictor = 1 or Ras = 1 and mTORC2 = 1 and PI3K = 0 and PIP3 = 1 and PDK1 = 1 and AKT_B = 1 and p110_H = 1 and PI3K_H = 1 or Ras = 1 and mTORC2 = 1 and PI3K = 1 and PIP3 = 1 and PDK1 = 1 and AKT_B = 1 and p110_H = 1 and PI3K_H = 0 and ILK_Rictor = 1 or Ras = 1 and mTORC2 = 1 and PI3K = 1 and PIP3 = 1 and PDK1 = 1 and AKT_B = 1 and p110_H = 1 and PI3K_H = 1; otherwise 0
   inputs: Ras (activates), mTORC2 (activates), PI3K (activates), PIP3 (activates), PDK1 (activates), AKT_B (activates), p110_H (activates), PI3K_H (activates), PAK1 (activates), ILK_Rictor (activates)
- FoxO3: level 1 if ERK = 0 and AKT_B = 0 and AKT_H = 0 or ERK = 0 and AKT_B = 0 and AKT_H = 1 and Plk1 = 0 and Plk1_H = 0 or ERK = 0 and AKT_B = 1 and AKT_H = 0 or ERK = 1 and AKT_H = 0 and Plk1 = 0 or ERK = 1 and AKT_H = 0 and Plk1 = 1 and Plk1_H = 0; otherwise 0
   inputs: ERK (inhibits), AKT_B (inhibits), AKT_H (inhibits), Plk1 (inhibits), Plk1_H (inhibits)
- PLCgamma: level 1 if GF_High = 1 and RTK = 1 and Grb2 = 1 and PIP3 = 1 and p110_H = 1 and PI3K_H = 1; otherwise 0
   inputs: GF_High (activates), RTK (activates), Grb2 (activates), PIP3 (activates), p110_H (activates), PI3K_H (activates)
- IP3: level 1 if PLCgamma = 1; otherwise 0
   inputs: PLCgamma (activates)
- Ca2p: level 1 if IP3 = 1; otherwise 0
   inputs: IP3 (activates)
- Nedd4L: level 1 if IP3 = 1 and Ca2p = 1; otherwise 0
   inputs: IP3 (activates), Ca2p (activates)
- FoxO1: level 1 if AKT_H = 0 and Plk1 = 0; otherwise 0
   inputs: AKT_H (inhibits), Plk1 (inhibits)
- p21_mRNA: level 1 if FoxO3 = 0 and SMAD2_3_4 = 0 and ZEB1_H = 0 and HMGA1 = 0 and N_bcatenin_H = 0 and b_catenin_TCF4 = 0 and Hif1a_High = 0 and Myc = 0 or FoxO3 = 0 and SMAD2_3_4 = 0 and ZEB1_H = 0 and HMGA1 = 0 and N_bcatenin_H = 0 and b_catenin_TCF4 = 0 and Hif1a_High = 1 or FoxO3 = 0 and SMAD2_3_4 = 0 and ZEB1_H = 0 and HMGA1 = 0 and N_bcatenin_H = 0 and b_catenin_TCF4 = 1 and Hif1a_High = 1 and Myc = 0 or FoxO3 = 0 and SMAD2_3_4 = 0 and ZEB1_H = 0 and HMGA1 = 0 and N_bcatenin_H = 1 and Hif1a_High = 1 and Myc = 0 or FoxO3 = 0 and SMAD2_3_4 = 0 and ZEB1_H = 0 and HMGA1 = 1 and Hif1a_High = 1 and Myc = 0 or FoxO3 = 0 and SMAD2_3_4 = 0 and ZEB1_H = 1 and Hif1a_High = 1 and Myc = 0 or FoxO3 = 0 and SMAD2_3_4 = 1 and ZEB1_H = 0 and HMGA1 = 0 and N_bcatenin_H = 0 and b_catenin_TCF4 = 0 or FoxO3 = 0 and SMAD2_3_4 = 1 and ZEB1_H = 0 and HMGA1 = 0 and N_bcatenin_H = 0 and b_catenin_TCF4 = 1 and Hif1a_High = 1 and Myc = 0 or FoxO3 = 0 and SMAD2_3_4 = 1 and ZEB1_H = 0 and HMGA1 = 0 and N_bcatenin_H = 1 and Hif1a_High = 1 and Myc = 0 or FoxO3 = 0 and SMAD2_3_4 = 1 and ZEB1_H = 0 and HMGA1 = 1 and Hif1a_High = 1 and Myc = 0 or FoxO3 = 0 and SMAD2_3_4 = 1 and ZEB1_H = 1 and Hif1a_High = 1 and Myc = 0 or FoxO3 = 1 and FoxO1 = 0 and SMAD2_3_4 = 0 and ZEB1_H = 0 and HMGA1 = 0 and N_bcatenin_H = 0 and b_catenin_TCF4 = 0 and Hif1a_High = 0 and Myc = 0 or FoxO3 = 1 and FoxO1 = 0 and SMAD2_3_4 = 0 and ZEB1_H = 0 and HMGA1 = 0 and N_bcatenin_H = 0 and b_catenin_TCF4 = 0 and Hif1a_High = 1 or FoxO3 = 1 and FoxO1 = 0 and SMAD2_3_4 = 0 and ZEB1_H = 0 and HMGA1 = 0 and N_bcatenin_H = 0 and b_catenin_TCF4 = 1 and Hif1a_High = 1 and Myc = 0 or FoxO3 = 1 and FoxO1 = 0 and SMAD2_3_4 = 0 and ZEB1_H = 0 and HMGA1 = 0 and N_bcatenin_H = 1 and Hif1a_High = 1 and Myc = 0 or FoxO3 = 1 and FoxO1 = 0 and SMAD2_3_4 = 0 and ZEB1_H = 0 and HMGA1 = 1 and Hif1a_High = 1 and Myc = 0 or FoxO3 = 1 and FoxO1 = 0 and SMAD2_3_4 = 0 and ZEB1_H = 1 and Hif1a_High = 1 and Myc = 0 or FoxO3 = 1 and FoxO1 = 0 and SMAD2_3_4 = 1 and ZEB1_H = 0 and HMGA1 = 0 and N_bcatenin_H = 0 and b_catenin_TCF4 = 0 or FoxO3 = 1 and FoxO1 = 0 and SMAD2_3_4 = 1 and ZEB1_H = 0 and HMGA1 = 0 and N_bcatenin_H = 0 and b_catenin_TCF4 = 1 and Hif1a_High = 1 and Myc = 0 or FoxO3 = 1 and FoxO1 = 0 and SMAD2_3_4 = 1 and ZEB1_H = 0 and HMGA1 = 0 and N_bcatenin_H = 1 and Hif1a_High = 1 and Myc = 0 or FoxO3 = 1 and FoxO1 = 0 and SMAD2_3_4 = 1 and ZEB1_H = 0 and HMGA1 = 1 and Hif1a_High = 1 and Myc = 0 or FoxO3 = 1 and FoxO1 = 0 and SMAD2_3_4 = 1 and ZEB1_H = 1 and Hif1a_High = 1 and Myc = 0 or FoxO3 = 1 and FoxO1 = 1 and ZEB1_H = 0 and HMGA1 = 0 and N_bcatenin_H = 0 and b_catenin_TCF4 = 0 or FoxO3 = 1 and FoxO1 = 1 and ZEB1_H = 0 and HMGA1 = 0 and N_bcatenin_H = 0 and b_catenin_TCF4 = 1 and Hif1a_High = 1 and Myc = 0 or FoxO3 = 1 and FoxO1 = 1 and ZEB1_H = 0 and HMGA1 = 0 and N_bcatenin_H = 1 and Hif1a_High = 1 and Myc = 0 or FoxO3 = 1 and FoxO1 = 1 and ZEB1_H = 0 and HMGA1 = 1 and Hif1a_High = 1 and Myc = 0 or FoxO3 = 1 and FoxO1 = 1 and ZEB1_H = 1 and Hif1a_High = 1 and Myc = 0; otherwise 0
   inputs: FoxO3 (activates), FoxO1 (activates), SMAD2_3_4 (activates), ZEB1_H (inhibits), HMGA1 (inhibits), N_bcatenin_H (inhibits), b_catenin_TCF4 (inhibits), Hif1a_High (activates), Myc (inhibits)
- TSC2: level 1 if ERK = 0 and AKT_B = 0 or ERK = 0 and AKT_B = 1 and AKT_H = 0 or ERK = 1 and AKT_H = 0; otherwise 0
   inputs: ERK (inhibits), AKT_B (inhibits), AKT_H (inhibits)
- PRAS40: level 1 if AKT_B = 0 and AKT_H = 0 or AKT_B = 1 and AKT_H = 0 and mTORC1 = 0; otherwise 0
   inputs: AKT_B (inhibits), AKT_H (inhibits), mTORC1 (inhibits)
- DAG: level 1 if PLCgamma = 1; otherwise 0
   inputs: PLCgamma (activates)
- Rheb: level 1 if TSC2 = 0 and DAG = 1; otherwise 0
   inputs: TSC2 (inhibits), DAG (activates)
- mTORC1: level 1 if ERK = 0 and PRAS40 = 0 and Rheb = 0 and GSK3 = 1 and CyclinB = 1 and Cdk1 = 1 and Casp3 = 0 or ERK = 0 and PRAS40 = 0 and Rheb = 1 and GSK3 = 0 and Merlin = 0 and Hif1a_basal = 1 and Casp3 = 0 or ERK = 0 and PRAS40 = 0 and Rheb = 1 and GSK3 = 1 and Merlin = 0 and Hif1a_basal = 0 and CyclinB = 1 and Cdk1 = 1 and Casp3 = 0 or ERK = 0 and PRAS40 = 0 and Rheb = 1 and GSK3 = 1 and Merlin = 0 and Hif1a_basal = 1 and Casp3 = 0 or ERK = 0 and PRAS40 = 0 and Rheb = 1 and GSK3 = 1 and Merlin = 1 and CyclinB = 1 and Cdk1 = 1 and Casp3 = 0 or ERK = 0 and PRAS40 = 1 and GSK3 = 1 and CyclinB = 1 and Cdk1 = 1 and Casp3 = 0 or ERK = 1 and PRAS40 = 0 and Rheb = 0 and GSK3 = 0 and E2F1 = 1 and Casp3 = 0 or ERK = 1 and PRAS40 = 0 and Rheb = 0 and GSK3 = 1 and E2F1 = 0 and CyclinB = 1 and Cdk1 = 1 and Casp3 = 0 or ERK = 1 and PRAS40 = 0 and Rheb = 0 and GSK3 = 1 and E2F1 = 1 and Casp3 = 0 or ERK = 1 and PRAS40 = 0 and Rheb = 1 and GSK3 = 0 and Merlin = 0 and Hif1a_basal = 0 and E2F1 = 1 and Casp3 = 0 or ERK = 1 and PRAS40 = 0 and Rheb = 1 and GSK3 = 0 and Merlin = 0 and Hif1a_basal = 1 and Casp3 = 0 or ERK = 1 and PRAS40 = 0 and Rheb = 1 and GSK3 = 0 and Merlin = 1 and E2F1 = 1 and Casp3 = 0 or ERK = 1 and PRAS40 = 0 and Rheb = 1 and GSK3 = 1 and Merlin = 0 and Hif1a_basal = 0 and E2F1 = 0 and CyclinB = 1 and Cdk1 = 1 and Casp3 = 0 or ERK = 1 and PRAS40 = 0 and Rheb = 1 and GSK3 = 1 and Merlin = 0 and Hif1a_basal = 0 and E2F1 = 1 and Casp3 = 0 or ERK = 1 and PRAS40 = 0 and Rheb = 1 and GSK3 = 1 and Merlin = 0 and Hif1a_basal = 1 and Casp3 = 0 or ERK = 1 and PRAS40 = 0 and Rheb = 1 and GSK3 = 1 and Merlin = 1 and E2F1 = 0 and CyclinB = 1 and Cdk1 = 1 and Casp3 = 0 or ERK = 1 and PRAS40 = 0 and Rheb = 1 and GSK3 = 1 and Merlin = 1 and E2F1 = 1 and Casp3 = 0 or ERK = 1 and PRAS40 = 1 and GSK3 = 0 and E2F1 = 1 and Casp3 = 0 or ERK = 1 and PRAS40 = 1 and GSK3 = 1 and E2F1 = 0 and CyclinB = 1 and Cdk1 = 1 and Casp3 = 0 or ERK = 1 and PRAS40 = 1 and GSK3 = 1 and E2F1 = 1 and Casp3 = 0; otherwise 0
   inputs: ERK (activates), PRAS40 (inhibits), Rheb (activates), GSK3 (activates), Merlin (inhibits), Hif1a_basal (activates), E2F1 (activates), CyclinB (activates), Cdk1 (activates), Casp3 (inhibits)
- S6K: level 1 if mTORC1 = 1 and Casp3 = 0; otherwise 0
   inputs: mTORC1 (activates), Casp3 (inhibits)
- h_4EBP1: level 1 if mTORC1 = 0 or mTORC1 = 1 and SMAD2_3_4 = 1; otherwise 0
   inputs: mTORC1 (inhibits), SMAD2_3_4 (activates)
- eIF4E: level 1 if h_4EBP1 = 0 and Casp3 = 0; otherwise 0
   inputs: h_4EBP1 (inhibits), Casp3 (inhibits)
- GSK3: level 1 if ERK = 0 and AKT_H = 0 and Hif1a_High = 0 or ERK = 1 and AKT_H = 0 and S6K = 0 and Hif1a_High = 0; otherwise 0
   inputs: ERK (inhibits), AKT_H (inhibits), S6K (inhibits), Hif1a_High (inhibits)
- Integrin: level 1 if ECM = 1; otherwise 0
   inputs: ECM (activates)
- ILK: level 1 if Integrin = 1; otherwise 0
   inputs: Integrin (activates)
- FAK: level 1 if Integrin = 1 and CyclinB = 0 and Casp3 = 0 or Integrin = 1 and CyclinB = 1 and Cdk1 = 0 and Casp3 = 0; otherwise 0
   inputs: Integrin (activates), CyclinB (inhibits), Cdk1 (inhibits), Casp3 (inhibits)
- Src: level 1 if RTK = 0 and Integrin = 0 and FAK = 0 and TGF_bRII = 0 and Hypoxia = 0 and CyclinB = 1 and Cdk1 = 1 or RTK = 0 and Integrin = 0 and FAK = 0 and TGF_bRII = 0 and Hypoxia = 1 and ROS = 0 and CyclinB = 1 and Cdk1 = 1 or RTK = 0 and Integrin = 0 and FAK = 0 and TGF_bRII = 0 and Hypoxia = 1 and ROS = 1 or RTK = 0 and Integrin = 0 and FAK = 0 and TGF_bRII = 1 and TGF_bRI = 0 and Hypoxia = 0 and CyclinB = 1 and Cdk1 = 1 or RTK = 0 and Integrin = 0 and FAK = 0 and TGF_bRII = 1 and TGF_bRI = 0 and Hypoxia = 1 and ROS = 0 and CyclinB = 1 and Cdk1 = 1 or RTK = 0 and Integrin = 0 and FAK = 0 and TGF_bRII = 1 and TGF_bRI = 0 and Hypoxia = 1 and ROS = 1 or RTK = 0 and Integrin = 0 and FAK = 0 and TGF_bRII = 1 and TGF_bRI = 1 or RTK = 0 and Integrin = 0 and FAK = 1 and Nectin3 = 0 and TGF_bRII = 0 and Hypoxia = 0 and CyclinB = 1 and Cdk1 = 1 or RTK = 0 and Integrin = 0 and FAK = 1 and Nectin3 = 0 and TGF_bRII = 0 and Hypoxia = 1 and ROS = 0 and CyclinB = 1 and Cdk1 = 1 or RTK = 0 and Integrin = 0 and FAK = 1 and Nectin3 = 0 and TGF_bRII = 0 and Hypoxia = 1 and ROS = 1 or RTK = 0 and Integrin = 0 and FAK = 1 and Nectin3 = 0 and TGF_bRII = 1 and TGF_bRI = 0 and Hypoxia = 0 and CyclinB = 1 and Cdk1 = 1 or RTK = 0 and Integrin = 0 and FAK = 1 and Nectin3 = 0 and TGF_bRII = 1 and TGF_bRI = 0 and Hypoxia = 1 and ROS = 0 and CyclinB = 1 and Cdk1 = 1 or RTK = 0 and Integrin = 0 and FAK = 1 and Nectin3 = 0 and TGF_bRII = 1 and TGF_bRI = 0 and Hypoxia = 1 and ROS = 1 or RTK = 0 and Integrin = 0 and FAK = 1 and Nectin3 = 0 and TGF_bRII = 1 and TGF_bRI = 1 or RTK = 0 and Integrin = 0 and FAK = 1 and Nectin3 = 1 and J_Ecadherin = 0 and TGF_bRII = 0 and Hypoxia = 0 and CyclinB = 1 and Cdk1 = 1 or RTK = 0 and Integrin = 0 and FAK = 1 and Nectin3 = 1 and J_Ecadherin = 0 and TGF_bRII = 0 and Hypoxia = 1 and ROS = 0 and CyclinB = 1 and Cdk1 = 1 or RTK = 0 and Integrin = 0 and FAK = 1 and Nectin3 = 1 and J_Ecadherin = 0 and TGF_bRII = 0 and Hypoxia = 1 and ROS = 1 or RTK = 0 and Integrin = 0 and FAK = 1 and Nectin3 = 1 and J_Ecadherin = 0 and TGF_bRII = 1 and TGF_bRI = 0 and Hypoxia = 0 and CyclinB = 1 and Cdk1 = 1 or RTK = 0 and Integrin = 0 and FAK = 1 and Nectin3 = 1 and J_Ecadherin = 0 and TGF_bRII = 1 and TGF_bRI = 0 and Hypoxia = 1 and ROS = 0 and CyclinB = 1 and Cdk1 = 1 or RTK = 0 and Integrin = 0 and FAK = 1 and Nectin3 = 1 and J_Ecadherin = 0 and TGF_bRII = 1 and TGF_bRI = 0 and Hypoxia = 1 and ROS = 1 or RTK = 0 and Integrin = 0 and FAK = 1 and Nectin3 = 1 and J_Ecadherin = 0 and TGF_bRII = 1 and TGF_bRI = 1 or RTK = 0 and Integrin = 0 and FAK = 1 and Nectin3 = 1 and J_Ecadherin = 1 or RTK = 0 and Integrin = 1 and FAK = 0 and TGF_bRII = 0 and Hypoxia = 0 and CyclinB = 1 and Cdk1 = 1 or RTK = 0 and Integrin = 1 and FAK = 0 and TGF_bRII = 0 and Hypoxia = 1 and ROS = 0 and CyclinB = 1 and Cdk1 = 1 or RTK = 0 and Integrin = 1 and FAK = 0 and TGF_bRII = 0 and Hypoxia = 1 and ROS = 1 or RTK = 0 and Integrin = 1 and FAK = 0 and TGF_bRII = 1 and TGF_bRI = 0 and Hypoxia = 0 and CyclinB = 1 and Cdk1 = 1 or RTK = 0 and Integrin = 1 and FAK = 0 and TGF_bRII = 1 and TGF_bRI = 0 and Hypoxia = 1 and ROS = 0 and CyclinB = 1 and Cdk1 = 1 or RTK = 0 and Integrin = 1 and FAK = 0 and TGF_bRII = 1 and TGF_bRI = 0 and Hypoxia = 1 and ROS = 1 or RTK = 0 and Integrin = 1 and FAK = 0 and TGF_bRII = 1 and TGF_bRI = 1 or RTK = 0 and Integrin = 1 and FAK = 1 or RTK = 1 and Integrin = 0 and Nectin3 = 0 and TGF_bRII = 0 and Hypoxia = 0 and CyclinB = 1 and Cdk1 = 1 or RTK = 1 and Integrin = 0 and Nectin3 = 0 and TGF_bRII = 0 and Hypoxia = 1 and ROS = 0 and CyclinB = 1 and Cdk1 = 1 or RTK = 1 and Integrin = 0 and Nectin3 = 0 and TGF_bRII = 0 and Hypoxia = 1 and ROS = 1 or RTK = 1 and Integrin = 0 and Nectin3 = 0 and TGF_bRII = 1 and TGF_bRI = 0 and Hypoxia = 0 and CyclinB = 1 and Cdk1 = 1 or RTK = 1 and Integrin = 0 and Nectin3 = 0 and TGF_bRII = 1 and TGF_bRI = 0 and Hypoxia = 1 and ROS = 0 and CyclinB = 1 and Cdk1 = 1 or RTK = 1 and Integrin = 0 and Nectin3 = 0 and TGF_bRII = 1 and TGF_bRI = 0 and Hypoxia = 1 and ROS = 1 or RTK = 1 and Integrin = 0 and Nectin3 = 0 and TGF_bRII = 1 and TGF_bRI = 1 or RTK = 1 and Integrin = 0 and Nectin3 = 1 and J_Ecadherin = 0 and TGF_bRII = 0 and Hypoxia = 0 and CyclinB = 1 and Cdk1 = 1 or RTK = 1 and Integrin = 0 and Nectin3 = 1 and J_Ecadherin = 0 and TGF_bRII = 0 and Hypoxia = 1 and ROS = 0 and CyclinB = 1 and Cdk1 = 1 or RTK = 1 and Integrin = 0 and Nectin3 = 1 and J_Ecadherin = 0 and TGF_bRII = 0 and Hypoxia = 1 and ROS = 1 or RTK = 1 and Integrin = 0 and Nectin3 = 1 and J_Ecadherin = 0 and TGF_bRII = 1 and TGF_bRI = 0 and Hypoxia = 0 and CyclinB = 1 and Cdk1 = 1 or RTK = 1 and Integrin = 0 and Nectin3 = 1 and J_Ecadherin = 0 and TGF_bRII = 1 and TGF_bRI = 0 and Hypoxia = 1 and ROS = 0 and CyclinB = 1 and Cdk1 = 1 or RTK = 1 and Integrin = 0 and Nectin3 = 1 and J_Ecadherin = 0 and TGF_bRII = 1 and TGF_bRI = 0 and Hypoxia = 1 and ROS = 1 or RTK = 1 and Integrin = 0 and Nectin3 = 1 and J_Ecadherin = 0 and TGF_bRII = 1 and TGF_bRI = 1 or RTK = 1 and Integrin = 0 and Nectin3 = 1 and J_Ecadherin = 1 or RTK = 1 and Integrin = 1; otherwise 0
   inputs: RTK (activates), Integrin (activates), FAK (activates), Nectin3 (activates), J_Ecadherin (activates), TGF_bRII (activates), TGF_bRI (activates), Hypoxia (activates), ROS (activates), CyclinB (activates), Cdk1 (activates)
- Src_High: level 1 if Src = 1 and Hypoxia = 1 and ROS = 1; otherwise 0
   inputs: Src (activates), Hypoxia (activates), ROS (activates)
- Nectin3: level 1 if CellDensity_High = 0 and CellDensity_Low = 1 or CellDensity_High = 1; otherwise 0
   inputs: CellDensity_High (activates), CellDensity_Low (activates)
- Necl5: level 1 if CellDensity_High = 0 or CellDensity_High = 1 and Nectin3 = 0 or CellDensity_High = 1 and Nectin3 = 1 and FocalAdhesions = 1; otherwise 0
   inputs: CellDensity_High (inhibits), Nectin3 (inhibits), FocalAdhesions (activates)
- SPRY2: level 1 if RTK = 1 and Src = 1 and Necl5 = 0; otherwise 0
   inputs: RTK (activates), Src (activates), Necl5 (inhibits)
- J_Ecadherin: level 1 if Nectin3 = 1 and Ecadherin_mRNA_H = 0 and Ecadherin_mRNA = 1 and Casp3 = 0 or Nectin3 = 1 and Ecadherin_mRNA_H = 1 and Casp3 = 0; otherwise 0
   inputs: Nectin3 (activates), Ecadherin_mRNA_H (activates), Ecadherin_mRNA (activates), Casp3 (inhibits)
- J_bcatenin: level 1 if J_Ecadherin = 1 and Casp3 = 0; otherwise 0
   inputs: J_Ecadherin (activates), Casp3 (inhibits)
- J_acatenin: level 1 if J_Ecadherin = 1 and J_bcatenin = 1; otherwise 0
   inputs: J_Ecadherin (activates), J_bcatenin (activates)
- FocalAdhesions: level 1 if Stiff_ECM = 0 and ECM = 1 and Integrin = 1 and FAK = 1 and YAP = 1 and IQGAP1_LeadingE = 1 and Rac1 = 0 and Rac1_H = 1 or Stiff_ECM = 0 and ECM = 1 and Integrin = 1 and FAK = 1 and YAP = 1 and IQGAP1_LeadingE = 1 and Rac1 = 1 or Stiff_ECM = 1 and ECM = 1 and Integrin = 1 and FAK = 1; otherwise 0
   inputs: Stiff_ECM (activates), ECM (activates), Integrin (activates), FAK (activates), YAP (activates), IQGAP1_LeadingE (activates), Rac1 (activates), Rac1_H (activates)
- Stress_Fibers: level 1 if CellDensity_High = 0 and Stiff_ECM = 1 and FocalAdhesions = 1; otherwise 0
   inputs: CellDensity_High (inhibits), Stiff_ECM (activates), FocalAdhesions (activates)

This is model_id (BioModels MODEL2506050001). (part 1 of 4)